Tnfsf13 (MGI:MGI:1916833)
GO-CAM causal activity model. Organism: Mus musculus.

Annotated activities:
- Tnfsf13 acts causally upstream of or within positive regulation of germinal center formation [PMID 14988498]
- Tnfsf13 acts causally upstream of or within positive regulation of cell population proliferation [PMID 10973284]
- Tnfsf13 acts causally upstream of or within regulation of immune response [PMID 14988498]
- Tnfsf13 acts causally upstream of or within positive regulation of isotype switching to IgA isotypes [PMID 14988498]
- Tnfsf13 acts causally upstream of or within immunoglobulin production in mucosal tissue (occurs in small intestine lamina propria) [PMID 14988498]
- Tnfsf13 acts causally upstream of or within immunoglobulin mediated immune response [PMID 14988498]
Other statements:
- Tnfsf13 (located in external side of plasma membrane) [PMID 14729948]